# RHOB
Organism: Homo sapiens
Identifier: P62745
Protein name: Rho-related GTP-binding protein RhoB

Regulation collected from pathway and interaction resources:
ARHGDIA (Rho GDP-dissociation inhibitor 1) inhibits RHOB [ACSN, InnateDB, SPIKE; PMID 11368848, 12221096, 16112081, 16917499, 8939998, 9822605, 9857026, 19637314]
ARHGDIG (Rho GDP-dissociation inhibitor 3) inhibits RHOB [ACSN, HPRD; PMID 11368848, 12221096, 16112081, 16917499, 8939998, 9822605, 9857026]
ARHGEF3 (Rho guanine nucleotide exchange factor 3) acts on RHOB [ACSN, HPRD; PMID 12221096, 16112081, 16917499, 9822605, 9857026]
CSNK1A1 (Casein kinase I isoform alpha) inhibits (majority of sources) or activates RHOB [PhosphoSite, SIGNOR, SPIKE, Wang, iPTMnet; PMID 18590726, 27503856]
CHEK1 (Serine/threonine-protein kinase Chk1) activates RHOB [REACH, SIGNOR; PMID 30297842]
MIPOL1 (Mirror-image polydactyly gene 1 protein) activates RHOB [SIGNOR; PMID 31609475]
RAP1GDS1 (Rap1 GTPase-GDP dissociation stimulator 1) activates RHOB [SIGNOR; PMID 21242305]
Signalling regulators without a cited paper, each activates RHOB: GNA13 [Wang]
Signalling regulators without a cited paper, each inhibits RHOB: HDAC1, NGF, NGFR, PRKACB [Wang]
AR (Androgen receptor) induces transcription of RHOB [ExTRI, HTRIdb, NTNU.Curated; PMID 23209612, 20610535]
ATF2 (Cyclic AMP-dependent transcription factor ATF-2) induces transcription of RHOB [ExTRI, GEREDB, NTNU.Curated; PMID 11160903, 21565167]
FOSB+JUN complex induces transcription of RHOB [ExTRI, TRRUST; PMID 11741970, 21565167]
FOSB+JUNB complex induces transcription of RHOB [ExTRI, TRRUST; PMID 11741970, 21565167]
FOSB+JUND complex induces transcription of RHOB [ExTRI, TRRUST; PMID 11741970, 21565167]
FOSL1+JUN complex induces transcription of RHOB [ExTRI, TRRUST; PMID 11741970, 21565167]
FOSL1+JUNB complex induces transcription of RHOB [ExTRI, TRRUST; PMID 11741970, 21565167]
FOSL1+JUND complex induces transcription of RHOB [ExTRI, TRRUST; PMID 11741970, 21565167]
FOSL2+JUN complex induces transcription of RHOB [ExTRI, TRRUST; PMID 11741970, 21565167]
FOSL2+JUNB complex induces transcription of RHOB [ExTRI, TRRUST; PMID 11741970, 21565167]
FOSL2+JUND complex induces transcription of RHOB [ExTRI, TRRUST; PMID 11741970, 21565167]
FOS+JUN complex induces transcription of RHOB [ExTRI, TRRUST; PMID 11741970, 21565167]
FOS+JUNB complex induces transcription of RHOB [ExTRI, TRRUST; PMID 11741970, 21565167]
FOS+JUND complex induces transcription of RHOB [ExTRI, TRRUST; PMID 11741970, 21565167]
JUN complex induces transcription of RHOB [ExTRI, TRRUST; PMID 11741970, 21565167]
JUN (Transcription factor Jun) induces transcription of RHOB [ARACNe-GTEx, ExTRI, TRRUST, DoRothEA confidence A; PMID 21565167, 24636898]
JUNB complex induces transcription of RHOB [ExTRI, TRRUST; PMID 11741970, 21565167]
JUNB+JUND complex induces transcription of RHOB [ExTRI, TRRUST; PMID 11741970, 21565167]
JUND complex induces transcription of RHOB [ExTRI, TRRUST; PMID 11741970, 21565167]
JUN+JUNB complex induces transcription of RHOB [ExTRI, TRRUST; PMID 11741970, 21565167]
JUN+JUND complex induces transcription of RHOB [ExTRI, TRRUST; PMID 11741970, 21565167]
HDAC1 (Histone deacetylase 1) represses transcription of RHOB [TRRUST; PMID 13679859]
HOXA1 (Homeobox protein Hox-A1) induces transcription of RHOB [ExTRI, NTNU.Curated; PMID 15722554]
MYC (Myc proto-oncogene protein) induces transcription of RHOB [TFactS; PMID 11085504]
SMAD2 (SMAD family member 2) induces transcription of RHOB [GEREDB, NTNU.Curated; PMID 18631173]
hsa-miR-21 targets the mRNA of RHOB [miRTarBase; PMID 20460403, 21347332, 21872591, 23313253]
hsa-miR-223-3p targets the mRNA of RHOB [miR2Disease, miRTarBase, miRecords; PMID 19850724, 22080513, 27121304, 31712567]
hsa-miR-19a targets the mRNA of RHOB [miRTarBase, ncRDeathDB; PMID 26041879, 27329239, 21527938]
hsa-miR-19a-5p targets the mRNA of RHOB [ncRDeathDB; PMID 21527938]
hsa-miR-19b-1-5p targets the mRNA of RHOB [ncRDeathDB; PMID 21527938]
hsa-miR-19b-2* targets the mRNA of RHOB [ncRDeathDB; PMID 21527938]
hsa-miR-19b-3p targets the mRNA of RHOB [ncRDeathDB; PMID 21527938]
hsa-miR-30b* targets the mRNA of RHOB [miRTarBase; PMID 33408780]
hsa-miR-760 targets the mRNA of RHOB [ncRDeathDB; PMID 25661353]
Phosphorylation at Thr173 by CHEK1 [REACH, SIGNOR; PMID 30297842]
Phosphorylation at Thr175 by CHEK1 [REACH, SIGNOR; PMID 30297842]
Phosphorylation at Ser185 by CSNK1A1 [PhosphoSite, SIGNOR; PMID 18590726]
Binding partners, no direction known: FBN1 [InnateDB, SPIKE; PMID 19637314]; FBXO42 [InnateDB, SPIKE; PMID 19637314]; KCTD10 [InnateDB, SPIKE; PMID 19637314]; MAP1A [HINT, InnateDB, SPIKE; PMID 18056259, 19637314]; NEK2 [InnateDB, SPIKE; PMID 19637314]; NME2 [InnateDB, SPIKE; PMID 19637314]; NQO2 [InnateDB, SPIKE; PMID 19637314]; PRAF2 [InnateDB, SPIKE; PMID 19637314]; RHPN2 [HPRD, Lit-BM-17; PMID 12473120]; SERTAD1 [InnateDB, SPIKE; PMID 19637314]; TNFAIP1 [BioGRID, InnateDB, Lit-BM-17, SPIKE; PMID 33159672, 19637314]

Intercellular roles and location: intracellular, plasma membrane
NetPath pathways: Gastrin